tebuconazole
Danio rerio, Comparative Toxicogenomics Database, MeSH C087114

Tebuconazole results in increased expression of mRNA:
- caspb, cyp17a1, cyp19a1a, esr1, nr3c1, sod2, thraa (PMID 34979316)
- crhb, dio2, slc5a5, thrb, tshba, ttr, ugt1ab (PMID 23685399)
- thpo (PMID 36640570)

Tebuconazole affects the expression of mRNA:
- crhb, dio1, nkx2.4b, slc5a5, thraa, thrb, tshba, ttr, ugt1ab (PMID 36640570)
- cxcl8a (PMID 34979316)

Tebuconazole results in decreased expression of mRNA:
- casp3a, cxcl18b, dio1, tp53 (PMID 34979316)
- pax8 (PMID 36640570)

Tebuconazole affects the activity of protein:
- sod1 (PMID 34979316)

Interactions in context:
- tebuconazole inhibits the reaction [[6-fluorotestosterone co-treated with Norgestrel] binds to and results in increased activity of AR protein] (PMID 33049310)
- bifenthrin affects the reaction [tebuconazole results in decreased expression of CASP3A mRNA] (PMID 34979316)
- bifenthrin promotes the reaction [tebuconazole results in increased expression of CASPB mRNA] (PMID 34979316)
- [tebuconazole co-treated with bifenthrin] results in decreased activity of CAT protein (PMID 34979316)
- tebuconazole inhibits the reaction [bifenthrin results in increased expression of CRHB mRNA] (PMID 34979316)
- bifenthrin inhibits the reaction [tebuconazole results in decreased expression of CXCL18B mRNA] (PMID 34979316)
- [tebuconazole co-treated with bifenthrin] results in increased expression of CYP17A1 mRNA (PMID 34979316)
- bifenthrin affects the reaction [tebuconazole results in increased expression of CYP19A1A mRNA] (PMID 34979316)
- bifenthrin affects the reaction [tebuconazole results in decreased expression of DIO1 mRNA] (PMID 34979316)
- bifenthrin promotes the reaction [tebuconazole results in increased expression of ESR1 mRNA] (PMID 34979316)
- tebuconazole binds to and results in increased activity of ESR1 protein (PMID 33049310)
- tebuconazole promotes the reaction [bifenthrin results in increased expression of ESR1 mRNA] (PMID 34979316)
- tebuconazole binds to and results in increased activity of ESR2A protein (PMID 33049310)
- tebuconazole binds to and results in increased activity of ESR2B protein (PMID 33049310)
- [tebuconazole co-treated with bifenthrin] results in increased expression of ESR2B mRNA (PMID 34979316)
- [tebuconazole co-treated with bifenthrin] results in increased expression of NR3C1 mRNA (PMID 34979316)
- bifenthrin affects the reaction [tebuconazole affects the activity of SOD1 protein] (PMID 34979316)
- tebuconazole affects the reaction [bifenthrin affects the activity of SOD1 protein] (PMID 34979316)
- [tebuconazole co-treated with bifenthrin] results in decreased expression of SOD1 mRNA (PMID 34979316)
- bifenthrin affects the reaction [tebuconazole results in increased expression of SOD2 mRNA] (PMID 34979316)
- tebuconazole affects the reaction [bifenthrin results in increased expression of SOD2 mRNA] (PMID 34979316)
- bifenthrin affects the reaction [tebuconazole results in increased expression of THRAA mRNA] (PMID 34979316)
- tebuconazole promotes the reaction [bifenthrin results in increased expression of THRAA mRNA] (PMID 34979316)
- [tebuconazole co-treated with bifenthrin] results in increased expression of TSHBA mRNA (PMID 34979316)

Effects on cell and tissue processes:
- tebuconazole results in decreased carboxylesterase activity, in Embryo, Nonmammalian (PMID 34979316)
- bifenthrin affects the reaction [[tebuconazole affects detection of oxidative stress] which results in decreased abundance of Malondialdehyde], in Embryo, Nonmammalian (PMID 34979316)
- bifenthrin affects the reaction [[tebuconazole affects detection of oxidative stress] which results in increased abundance of Reactive Oxygen Species], in Embryo, Nonmammalian (PMID 34979316)
- tebuconazole affects detection of oxidative stress, in Embryo, Nonmammalian (PMID 34979316)
- [tebuconazole affects detection of oxidative stress] which results in decreased abundance of Malondialdehyde, in Embryo, Nonmammalian (PMID 34979316)
- [tebuconazole affects detection of oxidative stress] which results in increased abundance of Reactive Oxygen Species, in Embryo, Nonmammalian (PMID 34979316)
- tebuconazole affects the reaction [[bifenthrin affects detection of oxidative stress] which results in decreased abundance of Malondialdehyde], in Embryo, Nonmammalian (PMID 34979316)
- tebuconazole affects embryo development, in Embryo, Nonmammalian (PMID 36640570)
- bifenthrin affects the reaction [tebuconazole results in increased glutathione transferase activity], in Embryo, Nonmammalian (PMID 34979316)
- tebuconazole affects the reaction [bifenthrin results in increased glutathione transferase activity], in Embryo, Nonmammalian (PMID 34979316)
- tebuconazole results in increased glutathione transferase activity, in Embryo, Nonmammalian (PMID 34979316)
- bifenthrin affects the reaction [tebuconazole results in increased peroxidase activity], in Embryo, Nonmammalian (PMID 34979316)
- tebuconazole affects the reaction [bifenthrin results in increased peroxidase activity], in Embryo, Nonmammalian (PMID 34979316)
- tebuconazole results in increased peroxidase activity, in Embryo, Nonmammalian (PMID 34979316)
- [bifenthrin results in increased response to chemical] which results in increased susceptibility to tebuconazole, in Embryo, Nonmammalian (PMID 34979316)
- tebuconazole results in increased response to chemical, in Embryo, Nonmammalian (PMID 34979316)
- [tebuconazole results in increased response to chemical] which results in increased susceptibility to bifenthrin, in Embryo, Nonmammalian (PMID 34979316)
- tebuconazole results in increased superoxide dismutase activity, in Embryo, Nonmammalian (PMID 34979316)
- tebuconazole results in decreased swimming behavior (PMID 36640570)
- tebuconazole affects thyroid hormone generation, in Embryo, Nonmammalian (PMID 36640570)
- [tebuconazole affects thyroid hormone generation] which affects the abundance of Thyroxine, in Embryo, Nonmammalian (PMID 36640570)
- [tebuconazole affects thyroid hormone generation] which results in increased abundance of Triiodothyronine, in Embryo, Nonmammalian (PMID 36640570)
- tebuconazole affects thyroid hormone metabolic process, in Embryo, Nonmammalian (PMID 34979316)
- [tebuconazole affects thyroid hormone metabolic process] which results in increased abundance of Thyroxine, in Embryo, Nonmammalian (PMID 34979316)
- [tebuconazole affects thyroid hormone metabolic process] which results in increased abundance of Triiodothyronine, in Embryo, Nonmammalian (PMID 34979316)
